MNXR117649: 4-hydroxybutyryl-CoA reductase

Reaction: NAD(P) (MNXM137) + 4-hydroxybutyraldehyde (MNXM37518) + CoA (MNXM727276) = NAD(P)H (MNXM162231) + 4-hydroxybutanoyl-CoA (MNXM2334)
Not balanced or not checked.

The same reaction in each source database:
- MetaCyc RXN-12594 (4-hydroxybutyryl-CoA reductase): 4-hydroxybutanoyl-CoA + NAD(P)H + H+ = 4-hydroxybutyraldehyde + NAD(P)+ + coenzyme A
- ModelSEED rxn23026 (4-hydroxybutyryl-CoA reductase; RXN-12594.c): H+ + 4-Hydroxybutyryl-CoA + NADH-P-OR-NOP = CoA + 4-hydroxybutanal + NAD-P-OR-NOP
